Release of HGF-mediated drug resistance by NK4 in cancer cells
HGF–MET Cascade, a Key Target for Inhibiting Cancer Metastasis: The Impact of NK4 Discovery on Cancer Biology and Therapeutics. Shinya Mizuno, et al. Int J Mol Sci. 2013 Jan;14(1):888-919. PMC3565297, F5

Release of HGF-mediated drug resistance by NK4 in cancer cells. (A) NK4 releases the HGF-mediated protection of cancer cells from DNA-damaging agents, such as Adriamycin and cisplatin. HGF prevents DNA single-strand breaks via the rapid induction of DNA repair. In addition, HGF inhibits caspase-3 activation and prohibits apoptosis. NK4 can antagonize the HGF-mediated protections of cancer cells; (B) EGF-receptor TK inhibitors, such as Gefitinib, induce cell death in an early phase, but cancer cells acquire drug resistance via MET gene amplification or HGF-dependent pathway [,]. NK4 restores the loss in Gefitinib sensitivity by the counteraction of HGF actions as an HGF-antagonist.

Possible Homo sapiens genes, matched automatically to the figure's text: CASP9, CASP8, CASP5, CASP10, CASP7, CASP4, CASP2, CASP14, CASP6, CASP3, MET, HGF, CASP1, CASP12, IL32
